MNXR120454: menaquinone-9beta-reductase

Reaction: menaquinone-9 (MNXM1368730) + a reduced two electron carrier (MNXM36) = beta-dihydromenaquinone-9 (MNXM1370048) + Acceptor (MNXM8975)
Not balanced or not checked.
Compounds:
- menaquinone-9 (MNXM1368730; chebi:44147), C56H80O2, charge 0, SMILES CC(C)=CCC/C(C)=C/CC/C(C)=C/CC/C(C)=C/CC/C(C)=C/CC/C(C)=C/CC/C(C)=C/CC/C(C)=C/CC/C(C)=C/CC1=C(C)C(=O)C2=C(C=CC=C2)C1=O
- a reduced two electron carrier (MNXM36; metacycM:Donor-H2), H4*, charge 0, SMILES [H][*]([H])([H])[H]
- beta-dihydromenaquinone-9 (MNXM1370048; chebi:134607), C56H82O2, charge 0, SMILES CC(C)=CCC/C(C)=C/CC/C(C)=C/CC/C(C)=C/CC/C(C)=C/CC/C(C)=C/CC/C(C)=C/CCC(C)CCC/C(C)=C/CC1=C(C)C(=O)C2=C(C=CC=C2)C1=O
- Acceptor (MNXM8975; keggC:C00028)
EC numbers: 1.3.99.38 (menaquinone-9beta-reductase)

The same reaction in each source database:
- MetaCyc RXN-16868: menaquinone-9 + a reduced two electron carrier => beta-dihydromenaquinone-9 + an oxidized electron carrier
- ModelSEED rxn44886: MK-9 + Donor-H2 = Acceptor + MK-9(H2
